Lipid IV(A) biosynthesis in Allochromatium vinosum (strain ATCC 17899 / DSM 180 / NBRC 103801 / NCIMB 10441 / D) (Chromatium vinosum)

Class: Glycolipid biosynthesis

Sub-pathway: lipid IV(A) from (3R)-3-hydroxytetradecanoyl-[acyl-carrier-protein] and UDP-N-acetyl-alpha-D-glucosamine
Step 1 of 6: Acyl-[acyl-carrier-protein]--UDP-N-acetylglucosamine O-acyltransferase, gene lpxA (Alvin_0821), UniProt Q46481, EC 2.3.1.129
  a (3R)-hydroxyacyl-[ACP] + UDP-N-acetyl-alpha-D-glucosamine = a UDP-3-O-[(3R)-3-hydroxyacyl]-N-acetyl-alpha-D-glucosamine + holo-[ACP] [RHEA:67812]
  Location: Cytoplasm
  Function: Involved in the biosynthesis of lipid A, a phosphorylated glycolipid that anchors the lipopolysaccharide to the outer membrane of the cell.
  Evidence for the pathway: by sequence model
